Galactose (cpd01112) in ModelSEED biochemistry

formula C6H12O6, charge 0, mass 180.0; SMILES O=C[C@H](O)[C@@H](O)[C@@H](O)[C@H](O)CO; InChIKey GZCGUPFRVQAUEE-KCDKBNATSA-N

KEGG C01582

Formed in:
- H2O + Galactosylglycerol <=> Glycerol + Galactose (rxn02581, EC 3.2.1.-)
- H2O + Trihexosylceramide <=> LacCer + Galactose (rxn02583, EC 3.2.1.22)
- H2O + Digalactosylceramide <=> Galactose + Cerebroside (rxn02822, EC 3.2.1.22)
- H2O + DGDG <=> Galactose + MGDG (rxn06701, EC 3.2.1.22)
- H2O + GM1 <=> Galactose + GM2 (rxn06751, EC 3.2.1.23)
- H2O => Galactose (rxn07011)
- H2O + Melibiose <=> beta-D-Glucose + Galactose (rxn30609)
- H2O + LACT <=> beta-D-Glucose + Galactose (rxn30623)
Consumed in:
- H+ [outside] + Galactose [outside] <=> H+ [inside] + Galactose [inside] (rxn11099)
- Galactose <=> alpha-D-Galactose (rxn30604)